MNXR104233: N-acetylgalactosamine-6-sulfatase, lysosomal

Reaction: Chondroitin sulfate E (GalNAc4,6diS-GlcA), degradation product 1 + H2O = Chondroitin sulfate E (GalNAc4,6diS-GlcA), degradation product 2 + sulfate
Not balanced or not checked.
Compounds:
- Chondroitin sulfate E (GalNAc4,6diS-GlcA), degradation product 1 (MNXM10954; biggM:cs_e_deg1)
- H2O (WATER; mnx:WATER), H2O, charge 0, SMILES [H]O[H]
- Chondroitin sulfate E (GalNAc4,6diS-GlcA), degradation product 2 (MNXM10955; biggM:cs_e_deg2)
- sulfate (MNXM58; chebi:16189), O4S, charge -2, SMILES O=S(=O)([O-])[O-]

The same reaction in each source database:
- BiGG S6TASE8ly (N-acetylgalactosamine-6-sulfatase, lysosomal): Chondroitin sulfate E (GalNAc4,6diS-GlcA), degradation product 2 + H+ + Sulfate = Chondroitin sulfate E (GalNAc4,6diS-GlcA), degradation product 1 + H2O H2O
